Zfyve1 (MGI:MGI:3026685)
Organism: Mus musculus
Type: Gene Ontology causal activity model

Other statements:
- Zfyve1 (located in autophagosome) [PMID 22456507]
- Zfyve1 (located in mitochondria-associated endoplasmic reticulum membrane contact site) [GO_REF:0000008]
- Zfyve1 (located in omegasome) [PMID 24954904]
- Zfyve1 (located in phagophore assembly site) [PMID 23455425]